Chimeric antigen receptor (CAR) T cell engineering using different CAR designs and their in vivo persistence
Humanized Mice Are Precious Tools for Preclinical Evaluation of CAR T and CAR NK Cell Therapies. Rana Mhaidly, et al. Cancers (Basel). 2020 Jul;12(7):1915. PMC7409195, F1

Chimeric antigen receptor (CAR) T cell engineering using different CAR designs and their in vivo persistence. Second-generation CAR T cells containing a CD3 zeta signaling domain, a CD28 or 4-1BB co-stimulatory domain and a scFv that will be displayed at the surface of the T cell for anti-cancer antigen recognition. For the second-generation CARs is indicated their dependence on a metabolic pathway and their persistence in vivo according to the co-stimulatory domain used. The third generation CAR contains 2 co-stimulatory domains.

Automatic matches of the figure's words to Homo sapiens gene names (unchecked): TNMD, CD28
